# Thiacloprid
KEGG compound C18512

Properties:
- Formula: C10H9ClN4S
- Exact mass: 252.0236
- Mol weight: 252.72

Classification:
- Pesticides > Pesticides > Insecticides > Neonicotinoid insecticides

Cross-references:
- CAS: 111988-49-9
- PubChem: 124489186
- PDB-CCD: TH4[PDBj]
